EC 2.7.1.33: pantothenate kinase (BRENDA) (part 1 of 6)
Synonyms: 4-phosphopantoate, BaPanK, CoaA, CoaX, D-pantothenate kinase, fumble, hPanK, hPanK1, hPANK2, hPanK3, hPanK4, HpPanK-III, kinase, pantothenate (phosphorylating), More, mPank, mPank1, mPanK2, mPanK3, MtCoaA, PAK, PanK, PanK-III, PanK1, PanK1alpha, PanK1b, PanK2, PanK3, PanK4, PanKBa, pantothenate kinase, pantothenate kinase 1, pantothenate kinase 2, pantothenate kinase 4, pantothenate kinase-2, pantothenic acid kinase, PoK, rPanK4, Rts protein
BRENDA pathways: coenzyme A metabolism
KEGG pathways: Pantothenate and CoA biosynthesis
MetaCyc pathways: phosphopantothenate biosynthesis I; phosphopantothenate biosynthesis II; superpathway of coenzyme A biosynthesis III (mammals)

Protein in Homo sapiens: PANK2 (Q9BZ23) (the 5' end of PANK2 gene, Hallervorden-Spatz syndrome, and a CpG island, complete sequence; enzyme form PANK2, 2 allelic variants) [Johnson 2004]; studied in [Spry 2005, Clement 2007, Isaac 2008, Mikati 2008, Leonardi 2007b, Chan 2008, Kazek 2007, Freeman 2007, Wilfred 2007, Lyoo 2008, McNeill 2008, Saleheen 2007, Shields 2007, Wong 2007, Doi 2009]; splice variant pantothenate kinase 2, i.e. PanK2, contains mutation G521R, several isozymes e.g. iPanK2, spPanK2, mPanK2, overview [Zhang 2006]; multiple genes, multiple enzyme forms [Kotzbauer 2005]; PANK2 (Q9BZ23) [Hartig 2006, Leonardi 2007a, Schneider 2007, Wu 2009]; PANK1 (Q8TE04), PANK3 (Q9H999) [Hong 2007]; PANK3 (Q9H999) (PANK3 (Q9H999): isoform PanK3) [Leonardi 2010a]; PANK1 (Q8TE04), PANK2 (Q9BZ23), PANK3 (Q9H999) [Subramanian 2016]; PANK3 (Q9H999) [Yao 2019]
Natural substrates and products in Homo sapiens: ATP + (R)-pantothenate -> ADP + (R)-4'-phosphopantothenate [Johnson 2004, Subramanian 2016, Yao 2019]; naturally occuring pantothenate kinase 2 mutant in patients with neurodegenerative disease in brain with iron accumulation, formerly termed Hallervorden-Spatz disease [Johnson 2004, Kotzbauer 2005]; ATP + (R)-pantothenate -> ADP + (R)-4'-phosphopantothenate (first step in coenzyme A biosynthesis) [Spry 2005, Zhang 2006, Kotzbauer 2005]; ATP + pantothenate -> ADP + 4'-phosphopantothenate (pantothenate kinase catalyzes the first step in CoA biosynthesis) [Hong 2007]; miRNAs, which exist in vertebrate genomes within introns of the pantothenate kinase genes, are predicted by bioinformatics to affect multiple mRNA targets in pathways that involve cellular acetyl-CoA and lipid levels. Significantly, PANK enzymes also affect these pathways, so the miRNA and host gene may act synergistically. These predictions require experimental verification [Wilfred 2007]
Substrates and products in Homo sapiens: ATP + (R)-pantothenate -> ADP + (R)-4'-phosphopantothenate [Spry 2005, Kotzbauer 2005, Hartig 2006, Leonardi 2007a, Leonardi 2010a]; ATP + (R)-pantothenate -> ADP + (R)-4'-phosphopantothenate (the phosphate binding loop of isozyme mPanK2 is the N-terminal motif DIGGT(S)XXK) [Zhang 2006]; ATP + D-pantothenate -> ADP + 4'-phosphopantothenate [Leonardi 2007a, Hong 2007]; ATP + pantothenate -> ADP + (R)-4'-phosphopantothenate [Leonardi 2007b]
Cofactors in Homo sapiens: ATP [Johnson 2004, Spry 2005, Zhang 2006, Kotzbauer 2005, Hartig 2006, Leonardi 2007a]
Metals and ions in Homo sapiens: Mg2+ [Spry 2005, Zhang 2006]; Mg2+ (required) [Subramanian 2016, Yao 2019]
Activators (+) in Homo sapiens: carnitine and octanoylcarnitine do not have any effect on the PanK2 activity [Leonardi 2007a]; palmitoylcarnitine (activates) [Leonardi 2007a, Leonardi 2007b]; palmitoylcarnitine (the enzymatic activity of PanK2 is stimulated to the highest level by 0.008 mM palmitoylcarnitine) [Leonardi 2007a]; cholesterol (about 125% activity at 0.1 mM) [Leonardi 2010a]; glyburide [Leonardi 2010a]; glyburide (isoform PanK1b is activated by glyburide) [Leonardi 2010a]; isoform PanK3 is not activated by 1,4-naphthoquinone and phenylmercuric acid [Leonardi 2010a]; O-oleoylcarnitine (140% activation at 0.1 mM) [Leonardi 2010a]; O-palmitoylcarnitine (120% activation at 0.1 mM) [Leonardi 2010a]; oleoylethanolamide (120% activation at 0.1 mM) [Leonardi 2010a]; tamoxifen (140% activation at 0.1 mM) [Leonardi 2010a]
Inhibitors (-) in Homo sapiens: (2R)-2,4-dihydroxy-3,3-dimethyl-N'-phenylbutanohydrazide (competitive, pantothenic acid analogue with 2,4-dihydroxy-3,3-dimethylbutyramide core of pantothenate, inhibition mechanism) [Spry 2005]; (2R)-N-allyl-2,4-dihydroxy-3,3-dimethylbutanamide (competitive, pantothenic acid analogue with 2,4-dihydroxy-3,3-dimethylbutyramide core of pantothenate, inhibition mechanism) [Spry 2005]; CoA (feedback inhibition, inhibition kinetics of recombinant isozyme mPanK2) [Zhang 2006]; CoA esters (feedback inhibition, inhibition kinetics of recombinant isozyme mPanK2) [Zhang 2006]; feedback inhibition by acyl-CoAs [Kotzbauer 2005]; acetyl-CoA (competitive inhibitor of purified PanK2 with respect to ATP; IC50: 60 nM, competitive inhibitor with respect to ATP) [Leonardi 2007a]; palmitoyl-CoA (strong inhibitor) [Leonardi 2007a]; acetyl-CoA [Leonardi 2007b, Yao 2019]; acetyl-CoA (a feedback inhibitor; a feedback inhibitor) [Hong 2007]; 1,4-phenylene-bis(1,2-ethanediyl)bis-isothiourea dihydrobromide [Leonardi 2010a]; acetyl-CoA (complete inhibition of isoform PanK3 at 0.008 mM) [Leonardi 2010a]; ADP (competitive inhibitor of isoform PanK3 with respect to ATP1 and a mixed-type inhibitor with respect to pantothenate) [Leonardi 2010a]; chloranil [Leonardi 2010a]; dehydroisoandrosterone (about 30% residual activity at 0.1 mM (isoform PanK3)) [Leonardi 2010a]; Dehydroisoandrosterone sulfate (about 8% residual activity at 0.1 mM (isoform PanK3)) [Leonardi 2010a]; ephedrine hydrochloride [Leonardi 2010a]; estradiol (about 80% residual activity at 0.1 mM (isoform PanK3)) [Leonardi 2010a]; Estradiol sulfate (about 90% residual activity at 0.1 mM (isoform PanK3)) [Leonardi 2010a]; Estrone sulfate (about 50% residual activity at 0.1 mM (isoform PanK3)) [Leonardi 2010a]; Fusidic acid [Leonardi 2010a]; glipizide [Leonardi 2010a]; glyburide [Leonardi 2010a]; GW5074 [Leonardi 2010a]; Hexachlorophene [Leonardi 2010a]; MCC-555 (MCC-555 inhibits all three isoforms with a rank order of PanK3 > PanK2 > PanK1b; MCC-555 inhibits all three isoforms with a rank order of PanK3 > PanK2 > PanK1b) [Leonardi 2010a]; isoform PanK3 is not inhibited by estrone [Leonardi 2010a]; pioglitazone hydrochloride [Leonardi 2010a]; pregnenolone sulfate (about 10% residual activity at 0.1 mM (isoform PanK3); about 92% residual activity at 0.1 mM (isoform PanK3)) [Leonardi 2010a]; Psi-rhodomyrtoxin [Leonardi 2010a]; Reactive blue 2 [Leonardi 2010a]; Ro 41-0960 [Leonardi 2010a]; rosiglitazone [Leonardi 2010a]
Inhibitors (-) in Homo sapiens: tamoxifen [Leonardi 2010a]; tolfenamic acid [Leonardi 2010a]; tyrphostin AG 528 [Leonardi 2010a]; tyrphostin AG 808 [Leonardi 2010a]; WIN 62577 [Leonardi 2010a]; acetyl-CoA (feedback inhibition, competitive versus ATP, but acetyl-CoA binds far more tightly than ATP. The 1alpha and 1beta isoforms are least sensitive to inhibition, whereas isoforms 2 and 3 are more potently inhibited by acetyl-CoA; feedback inhibition, competitive versus ATP, but acetyl-CoA binds far more tightly than ATP. The 1alpha and 1beta isoforms are least sensitive to inhibition, whereas isoforms 2 and 3 are more potently inhibited by acetyl-CoA; feedback inhibition, competitive versus ATP, but acetyl-CoA binds far more tightly than ATP. The 1alpha and 1beta isoforms are least sensitive to inhibition, whereas isoforms 2 and 3 are more potently inhibited by acetyl-CoA) [Subramanian 2016]
Ki in Homo sapiens: 0.138 mM for (2R)-2,4-dihydroxy-3,3-dimethyl-N'-phenylbutanohydrazide (37°C, versus pantothenate at 1 mM) [Spry 2005]; 1 mM for (2R)-N-allyl-2,4-dihydroxy-3,3-dimethylbutanamide (37°C, versus pantothenate at 1 mM) [Spry 2005]
IC50 in Homo sapiens: 0.00006 mM for acetyl-CoA (IC50: 60 nM, competitive inhibitor with respect to ATP) [Leonardi 2007a]; 0.000125 mM for acetyl-CoA [Leonardi 2007b]; 0.0001 mM for Fusidic acid (isoform PanK3, at pH 7.5 and 37°C) [Leonardi 2010a]; 0.0004 mM for 1,4-phenylene-bis(1,2-ethanediyl)bis-isothiourea dihydrobromide (isoform PanK3, at pH 7.5 and 37°C) [Leonardi 2010a]; 0.0007 mM for WIN 62577 (isoform PanK3, at pH 7.5 and 37°C) [Leonardi 2010a]; 0.001 mM for pioglitazone hydrochloride (isoform PanK3, at pH 7.5 and 37°C) [Leonardi 2010a]; 0.0013 mM for Reactive blue 2 (isoform PanK3, at pH 7.5 and 37°C) [Leonardi 2010a]; 0.0016 mM for ephedrine hydrochloride (isoform PanK3, at pH 7.5 and 37°C) [Leonardi 2010a]; 0.0016 mM for Psi-rhodomyrtoxin (isoform PanK3, at pH 7.5 and 37°C) [Leonardi 2010a]; 0.0017 mM for rosiglitazone (isoform PanK3, at pH 7.5 and 37°C) [Leonardi 2010a]; 0.0025 mM for pregnenolone sulfate (isoform PanK3, at pH 7.5 and 37°C) [Leonardi 2010a]; 0.003 mM for tyrphostin AG 528 (isoform PanK3, at pH 7.5 and 37°C) [Leonardi 2010a]; 0.0035 mM for Dehydroisoandrosterone sulfate (isoform PanK3, at pH 7.5 and 37°C) [Leonardi 2010a]; 0.0039 mM for Ro 41-0960 (isoform PanK3, at pH 7.5 and 37°C) [Leonardi 2010a]; 0.0052 mM for glipizide (isoform PanK3, at pH 7.5 and 37°C) [Leonardi 2010a]; 0.0059 mM for chloranil (isoform PanK3, at pH 7.5 and 37°C) [Leonardi 2010a]; 0.0068 mM for glyburide (isoform PanK3, at pH 7.5 and 37°C) [Leonardi 2010a]; 0.0088 mM for Hexachlorophene (isoform PanK3, at pH 7.5 and 37°C) [Leonardi 2010a]; 0.009 mM for tyrphostin AG 808 (isoform PanK3, at pH 7.5 and 37°C) [Leonardi 2010a]; 0.0092 mM for GW5074 (isoform PanK3, at pH 7.5 and 37°C) [Leonardi 2010a]; 0.0092 mM for tolfenamic acid (isoform PanK3, at pH 7.5 and 37°C) [Leonardi 2010a]
KM in Homo sapiens: kinetics of recombinant isozyme mPanK2 [Zhang 2006]; 0.009 mM for (R)-pantothenate (recombinant isozyme iPanK2, pH 7.5, 37°C) [Zhang 2006]; 0.025 mM for (R)-pantothenate (recombinant isozyme mPanK2, pH 7.5, 37°C) [Zhang 2006]; 0.064 mM for ATP (recombinant isozyme mPanK2, pH 7.5, 37°C) [Zhang 2006]; 0.068 mM for ATP (recombinant isozyme iPanK2, pH 7.5, 37°C) [Zhang 2006]; 0.014 mM for (R)-pantothenate (isoform PanK3, at pH 7.5 and 37°C) [Leonardi 2010a]; 0.311 mM for ATP (isoform PanK3, at pH 7.5 and 37°C) [Leonardi 2010a]; allosteric regulation of mammalian pantothenate kinase [Subramanian 2016]; kinetics [Yao 2019]; 0.0031 mM for ATP (pH 7.5, 37°C, wild-type enzyme) [Yao 2019]; 0.017 mM for (R)-pantothenate (pH 7.5, 37°C, wild-type enzyme) [Yao 2019]; 0.025 mM for ATP (pH 7.5, 37°C, mutant PanK3 R107W) [Yao 2019]; 0.833 mM for (R)-pantothenate (pH 7.5, 37°C, mutant PanK3 R107W) [Yao 2019]
Specific activity in Homo sapiens: 0.0002421 µmol/min/mg (0.045 mM pantothenate, 0.25 mM ATP (pH 7.0), 10 mM MgCl2, 0.1 M Tris/HCl (pH 7.5), at 37°C) [Leonardi 2007a]
Function in Homo sapiens: malfunction (disease: pantothenate kinase-associated neurodegeneration) [Wu 2009]; malfunction (pantothenate kinase-associated neurodegeneration, formerly known as Hallervorden-Spatz syndrome) [Doi 2009]; metabolism (pantothenate kinase catalyzes the rate-controlling step in coenzyme A biosynthesis) [Leonardi 2010a]; evolution (isozyme PANK3 belongs to the ASKHA kinase superfamily, which typically uses either an Asp or Glu residue as the catalytic base to activate the substrate hydroxyl for attack on the gamma-phosphate of ATP. Glu138 appears to be the logical candidate for the catalytic base) [Subramanian 2016]; comparison of the human PANK3x02acetyl-CoA complex to the structures of PANK3 in four catalytically relevant complexes, 5'-adenylyl-beta,gamma-imidodiphosphate (AMPPNP)x02Mg2+, MPPNP-Mg2+-pantothenate, ADP-Mg2+-phosphopantothenate, and AMP phosphoramidate (AMPPN)-Mg2+, all reveal a large conformational change in the dimeric enzyme. The amino-terminal nucleotide binding domain rotates to close the active site, and this allows the P-loop to engage ATP and facilitates required substrate/product interactions at the active site. The transition between the inactive and active conformations, as assessed by the binding of either ATP-Mg2+ or acyl-CoA to PANK3, is highly cooperative indicating that both protomers move in concert. The communication between the two protomers is mediated by an alpha-helix that interacts with the ATP-binding site at its amino terminus and with the substrate/inhibitor-binding site of the opposite protomer at its carboxyl terminus. The two alpha-helices within the dimer together with the bound ligands create a ring that stabilizes the assembly in either the active closed conformation or the inactive open conformation. Thus, both active sites of the dimeric mammalian pantothenate kinases coordinately switch between the on and off states in response to intracellular concentrations of ATP and its key negative regulators, acetyl(acyl)-CoA. Analysis of PANK3 catalytic intermediates. Glu138 appears to be the logical candidate for the catalytic base, binding structure, and substrate/product interactions within the active site during the PANK3 catalytic cycle, detailed overview [Subramanian 2016]; physiological function (allosteric regulation of mammalian pantothenate kinase. Pantothenate kinase is the master regulator of CoA biosynthesis and is feedback-inhibited by acetyl-CoA) [Subramanian 2016]; evolution (the human genome encodes three well-characterized and nearly identical pantothenate kinases (PANK1-3) plus a putative bifunctional protein (PANK4) with a predicted amino-terminal pantothenate kinase domain fused to a carboxy-terminal phosphatase domain. Structural and phylogenetic analyses show that all active, characterized PANKs contain the key catalytic residues Glu138 and Arg207 (HsPANK3 numbering). All amniote PANK4s, including human PANK4, encode Glu138Val and Arg207Trp substitutions which are predicted to inactivate kinase activity. Human PANK4 is a pseudo-pantothenate kinase, a catalytically deficient variant of the catalytically active PANK4 found in plants and fungi. Evolutionary history of PANK, phylogenetic analysis, overview) [Yao 2019]
Function in Homo sapiens: evolution (the human genome encodes three well-characterized and nearly identical pantothenate kinases (PANK1-3) plus a putative bifunctional protein (PANK4) with a predicted N-terminal pantothenate kinase domain fused to a C-terminal phosphatase domain. Structural and phylogenetic analyses show that all active, characterized PANKs contain the key catalytic residues Glu138 and Arg207 (HsPANK3 numbering). All amniote PANK4s, including human PANK4, encode Glu138Val and Arg207Trp substitutions which are predicted to inactivate kinase activity. Human PANK4 is a pseudo-pantothenate kinase, a catalytically deficient variant of the catalytically active PANK4 found in plants and fungi. Evolutionary history of PANK, overview) [Yao 2019]; malfunction (human PANK3 is inactivated by mutations Glu138Val and Arg207Trp) [Yao 2019]; malfunction (human PANK4 is a pseudo-pantothenate kinase, a catalytically deficient variant of the catalytically active PANK4 found in plants and fungi. Pank4 encodes Glu138Val and Arg207Trp substitutions which are predicted to inactivate kinase activity) [Yao 2019]; sequence comparison of isozyme PanK3 and PanK4 [Yao 2019]; physiological function (pantothenate kinase generates 4'-phosphopantothenate in the first and rate-determining step of coenzyme A (CoA) biosynthesis. Critical roles of Glu138 and Arg207 in HsPANK3) [Yao 2019]; physiological function (pantothenate kinase generates 4'-phosphopantothenate in the first and rate-determining step of coenzyme A (CoA) biosynthesis. Isozyme PanK4 is a putative bifunctional protein with a predicted amino-terminal pantothenate kinase domain fused to a carboxy-terminal phosphatase domain. HsPANK4 has reduced kinase activity prior to the catalytic residue substitutions in amniotes. Human PANK4 is a pseudo-pantothenate kinase, a catalytically deficient variant of the catalytically active PANK4 found in plants and fungi) [Yao 2019]
Localisation in Homo sapiens: mitochondrion (PANK2 contains a mitochondrial targeting signal) [Johnson 2004]; dendrite [Kotzbauer 2005]; mitochondrion (several isoforms of brain PanK2) [Kotzbauer 2005]; multiple subcellular distribution of multiple enzyme forms [Kotzbauer 2005]; mitochondrion [Hartig 2006, Leonardi 2007a, Wu 2009, Subramanian 2016]; mitochondrion (PanK2 is located in the mitochondria to sense the levels of palmitoylcarnitine and up-regulate CoA biosynthesis in response to an increased mitochondrial demand for the cofactor to support beta-oxidation) [Leonardi 2007a]; cytosol [Leonardi 2007b]; cytosol (human isozyme 3 is cytosolic) [Subramanian 2016]; endosome (isozyme 1beta) [Subramanian 2016]; isoform 1alpha is targeted to the nucleus, whereas isoform 1beta is associated with endosomes [Subramanian 2016]; the PANK2 gene in humans encodes a protein with both nuclear localization and mitochondrial targeting sequences. Human PANK2 accumulates in the intra-membrane space in mitochondria [Subramanian 2016]; nucleus [Subramanian 2016]; nucleus (isozyme 1alpha) [Subramanian 2016]
Source tissue in Homo sapiens: brain [Johnson 2004, Zhang 2006]; naturally occuring pantothenate kinase 2 mutant in patients with neurodegenerative disease in brain with iron accumulation, formerly termed Hallervorden-Spatz disease [Johnson 2004, Kotzbauer 2005]; JURKAT cell [Spry 2005]; brain (subtissue distribution of several isoforms of PanK2, overview) [Kotzbauer 2005]; neuron [Kotzbauer 2005]; HEK-293 cell [Leonardi 2007a]; brain (expression of PanK2 is higher in human brain compared to mouse brain) [Leonardi 2007b]; brain (in most cases of pantothenate kinase-associated neurodegeneration, abnormalities are restricted to globus pallidus and substantia nigra) [McNeill 2008]; HepG2/C3A cell [Leonardi 2010a]
Post-translational modification in Homo sapiens: proteolytic modification (several isoforms of PanK2 are produced by sequential proteolytic cleavage, identification of cleavage sites for the mitochondrial processing peptidase, overview) [Kotzbauer 2005]
Variants in Homo sapiens: an allelic variant mislocates and thereby causes disease [Johnson 2004]; A509V (naturally occurring mutation, early onset in patients, 105% activity compared to the wild-type enzyme) [Zhang 2006]; G219V (naturally occurring mutation, early and late onset in patients, 0.4% activity compared to the wild-type enzyme) [Zhang 2006]; G521R (the splice variant PanK2 naturally contains mutation which is associated with neurodegenerative disease in brain, early and late onset in patients, less than 0.2% activity compared to the wild-type enzyme) [Zhang 2006]; K224A (site-directed mutagenesis, less than 0.2% activity compared to the wild-type enzyme) [Zhang 2006]; several natural mutants with frame shifts show no activity, identification of mutants with mutations which introduce stop codons, overview [Zhang 2006]; N404I (naturally occurring mutation, early and late onset in patients, 83% activity compared to the wild-type enzyme) [Zhang 2006]; N500I (naturally occurring mutation, early onset in patients, 3.9% activity compared to the wild-type enzyme) [Zhang 2006]; R264W (naturally occurring mutation, early onset in patients, 58% activity compared to the wild-type enzyme) [Zhang 2006]; R286C (naturally occurring mutation, early and late onset in patients, 176% activity compared to the wild-type enzyme) [Zhang 2006]; R532W (naturally occurring mutation, early onset in patients, 95% activity compared to the wild-type enzyme) [Zhang 2006]; S351P (naturally occurring mutation, early and late onset in patients, 78% activity compared to the wild-type enzyme) [Zhang 2006]; T234A (naturally occurring mutation, early and late onset in patients, 112% activity compared to the wild-type enzyme) [Zhang 2006]; T327I (naturally occurring mutation, early onset in patients, 91% activity compared to the wild-type enzyme) [Zhang 2006]; T528M (naturally occurring mutation, early and late onset in patients, 146% activity compared to the wild-type enzyme) [Zhang 2006]; E134G (naturally occurring disease-related point mutation which leads to reduced enzyme activity, and altered processing and stability of the mutant PanK2, reconstruction by site-sirected mutagenesis) [Kotzbauer 2005]; G219V (naturally occurring disease-related point mutation which leads to reduced enzyme activity, and altered processing and stability of the mutant PanK2, reconstruction by site-sirected mutagenesis) [Kotzbauer 2005]; G521R (naturally occurring disease-related point mutation which leads to reduced enzyme activity, and altered processing and stability of the mutant PanK2, reconstruction by site-sirected mutagenesis) [Kotzbauer 2005]
Variants in Homo sapiens: identification of naturally occuring pantothenate kinase 2 mutant in patients with neurodegenerative disease in brain with iron accumulation, formerly termed Hallervorden-Spatz disease, identification of other disease related point mutations which lead to reduced enzyme activity, mutations alter processing, stability, and catalytic activity of the mutant PanK2 [Kotzbauer 2005]; S471N (naturally occurring disease-related point mutation which leads to reduced enzyme activity, and altered processing and stability of the mutant PanK2, reconstruction by site-sirected mutagenesis) [Kotzbauer 2005]; T234A (naturally occurring disease-related point mutation which leads to reduced enzyme activity, and altered processing and stability of the mutant PanK2, reconstruction by site-sirected mutagenesis) [Kotzbauer 2005]; T528M (naturally occurring disease-related point mutation which leads to reduced enzyme activity, and altered processing and stability of the mutant PanK2, reconstruction by site-sirected mutagenesis) [Kotzbauer 2005]; G521R (loss of enzyme activity) [Hartig 2006]; T528M (no effect on PANK2 activity or stability) [Hartig 2006]; two siblings with the adult-onset slowly progressive type of pantothenate kinase-associated neurodegeneration have the I346S mutation in pantothenate kinase-2 [Doi 2009]; A267F (catalytically inactive) [Leonardi 2010a]; A269F (catalytically inactive) [Leonardi 2010a]; R207A (catalytically inactive) [Leonardi 2010a]; S195V (the mutant is insensitive to acetyl-CoA and has a KM defect for pantothenate) [Leonardi 2010a]; G19V (site-directed mutagenesis, PANK3(G19V) cannot bind ATP, and biochemical analyses of an engineered PANK3/PANK3(G19V) heterodimer confirmed that the two active sites are functionally coupled. Analysis of PANK3/PANK3(G19V) heterodimers, overview) [Subramanian 2016]; E138V (site-directed mutagenesis, inactive mutant) [Yao 2019]; E138V (naturally occuring mutation in isozyme PanK4, inactive mutant) [Yao 2019]; human PANK4, encode Glu138Val and Arg207Trp substitutions which are predicted to inactivate kinase activity [Yao 2019]; R207W (site-directed mutagenesis, inactive mutant) [Yao 2019]; R207W (naturally occuring mutation in isozyme PanK4, inactive mutant) [Yao 2019]
Subunits in Homo sapiens: dimer (molecular mass, 30.8-61.2 kDa, of diverse protein variants expressed from different plasmids in different systems, SDS-PAGE and gel filtration, overview) [Zhang 2006]; x * 48000, recombinant His/myc-tagged isozyme PanK2, SDS-PAGE, x * 63000, recombinant unprocessed PanK2, SDS-PAGE [Kotzbauer 2005]; homodimer [Subramanian 2016]
Molecular weight in Homo sapiens: 48000 Da (x * 48000, recombinant His/myc-tagged isozyme PanK2, SDS-PAGE, x * 63000, recombinant unprocessed PanK2, SDS-PAGE) [Kotzbauer 2005]; 63000 Da (x * 48000, recombinant His/myc-tagged isozyme PanK2, SDS-PAGE, x * 63000, recombinant unprocessed PanK2, SDS-PAGE) [Kotzbauer 2005]; 48000 Da (SDS-PAGE, mature protein) [Hartig 2006]
pH optimum in Homo sapiens: 7.5 (assay at) [Zhang 2006, Yao 2019]
Temperature optimum in Homo sapiens: 37 °C (assay at) [Spry 2005, Zhang 2006, Yao 2019]
Crystal structure in Homo sapiens: sitting drop vapor diffusion method at 18°C, homodimeric structures of the catalytic core of PanK1alpha in complex with acetyl-CoA. Crystallographic mapping of missense mutations associated with pantothenate kinase-associated neurodegeneration disease [Hong 2007]; sitting drop vapor diffusion method at 18°C, homodimeric structures of the catalytic core of PanK3 in complex with acetyl-CoA. Crystallographic mapping of missense mutations associated with pantothenate kinase-associated neurodegeneration disease [Hong 2007]
Cloning in Homo sapiens: PANK2, 2 translational strat sites, CAG and CUG initiation codons, expression of PANK2 as EGFP-tagged protein in HeLa cell mitochondria, and in COS-7 cells as His/myc-tagged enzyme [Johnson 2004]; splice variant PanK2, expression of active PanK2 isozymes iPanK2, spPanK2, mPanK2 in HEK293T cells, in vitro transcription and translation of PanK2 [Zhang 2006]; expression of wild-type His/myc-tagged isozyme PanK2 and of mutant enzymes in mitochondria of QBI 293 cells [Kotzbauer 2005]; expressed in Escherichia coli strain ts9 [Hartig 2006]; expressed in Escherichia coli BL21(DE3) cells [Leonardi 2007a]; expression as a His-tagged fusion protein in Escherichia coli [Hong 2007]; gene PANK1, PANK1alpha and PANK1beta are splice variants of the PANK1 gene [Subramanian 2016]; gene PANK3, sequence comparisons and phylogenetic analysis [Yao 2019]; gene PANK4, sequence comparisons and phylogenetic analysis [Yao 2019]
Purification in Homo sapiens: native enzyme partially by preparation of mitochondria [Johnson 2004]; recombinant His/myc-tagged isozyme PanK2 from mitochondria of QBI 293 cells by ion exchange and protein A affinity chromatography and gel filtration [Kotzbauer 2005]; His-tagged PanK2 [Leonardi 2007a]; HiTrap chelating HP column chromatography and Superdex 200 column gel filtration [Leonardi 2007a]
Application in Homo sapiens: medicine (neurodegeneration with brain iron accumulation is a heterogenous group of disorder. One group of patiens bears mutations in the gene encoding pantothenate kinase 2) [Clement 2007]; medicine (the cognitive deterioration in pantothenate kinase-associated neurodegeneration dystonia has been overemphasised and many of the apparent disabilities are more a consequence of the dystonia) [Isaac 2008]; medicine (a young girl with early onset pantothenate kinase-associated neurodegeneration whose initial clinical manifestation is ataxia at the age of 2.5 years and refractory severe dystonia resulting in essentially complete loss of motor control. She has a mutation in PANK2 gene consisting of an amino acid change of alanine to valine in exon 5 (A382V). After Globus Pallidus deep brain stimulation at the age of 11 years, the patient regains useful motor function and speech with a marked decrease in the severity of the dystonia) [Mikati 2008]; medicine (pantothenate kinase-associated neurodegeneration (formerly Hallervorden-Spatz syndrome), the most prevalent form of neurodegeneration with brain iron accumulation, is a rare degenerative brain disease characterised by predominantly extrapyramidal dysfunction resulting from mutations in the PANK2 (pantothenate kinase 2) gene. A novel missense mutation (P354L) in exon 4 of the PANK2 gene is identified in an adolescent with classic pantothenate kinase-associated neurodegeneration. DNA-based diagnosis of pantothenate kinase-associated neurodegeneration plays a key role in determination, and can make the diagnosis more simply, directly, and economically because it obviates the need for unnecessary biochemical tests. Once pantothenate kinase-associated neurodegeneration-like symptoms are identified, mutation analysis and target screening for the family of the proband can provide efficient and accurate evidence of pantothenate kinase-associated neurodegeneration inheritance) [Chan 2008]; medicine (pantothenate kinase-associated neurodegeneration is a progressive neurodegenerative disorder with autosomal recessive inheritance. The major symptoms of PKAN include the onset before the age of 20 years, progressive pyramidal and extrapyramidal signs, retinitis pigmentosa, optic atrophy, dementia, and iron depositions in the globus pallidus. Identification of mutations of PANK2 gene in patients with proven molecular diagnosis of pantothenate kinase-associated neurodegeneration) [Kazek 2007]; medicine pantothenate kinase-associated neurodegeneration is a neurodegenerative condition with a broad phenotypic spectrum [Freeman 2007]
Application in Homo sapiens: medicine (patient with pantothenate kinase-associated neurodegeneration whose dystonia and freezing of gait respond dramatically to anticholinergic treatment) [Lyoo 2008]; medicine (pantothenate-kinase-associated neurodegeneration (PKAN) is caused by mutations of the pantothenate kinase (PANK2) on chromosome 20p13. PKAN is characterized clinically by extrapyramidal symptoms (in 98% of cases), in particular, generalized dystonia with oromandibular involvement, and parkinsonism-spasticity (25%), behavioral changes followed by dementia (29%), and pigmentary retinal degeneration. The mean age at onset is between 3 and 4 years) [Schneider 2007]; medicine (pantothenate-kinase-associated neurodegeneration is caused by mutations of the pantothenate kinase gene. Pantothenate-kinase-associated neurodegeneration is characterized clinically by extrapyramidal symptoms (in 98% of cases), in particular, generalized dystonia with oromandibular involvement, and parkinsonism-spasticity (25%), behavioral changes followed by dementia (29%), and pigmentary retinal degeneration. The mean age at onset is between 3 and 4 years) [Schneider 2007]; medicine (pantothenate kinase-associated neurodegeneration is an autosomal-recessive disorder associated with the accumulation of iron in the basal ganglia. The disease presents with dystonia, rigidity, and gait impairment, leading to restriction of activities and loss of ambulation. The disorder is caused by defective iron metabolism associated with mutations in the PANK2 gene, which codes for the pantothenate kinase enzyme. A mutation screen conducted in two siblings to establish a molecular diagnosis of the disease and a genetic test for the family is reported) [Saleheen 2007]; medicine pallidal stimulation for dystonia in pantothenate kinase associated neurodegeneration [Shields 2007]; medicine (pantothenate kinase associated neurodegeneration is an autosomal recessive disorder characterized by dystonia, parkinsonism, and iron accumulation in the brain. Many patients have a mutation in the gene encoding pantothenate kinase 2 which is a key regulator enzyme in the biosynthesis of coenzyme A) [Wong 2007]

References:
[Johnson 2004] Johnson, M.A.; Kuo, Y.M.; Westaway, S.K.; Parker, S.M.; Ching, K.H.; Gitschier, J.; Hayflick, S.J. Mitochondrial localization of human PANK2 and hypotheses of secondary iron accumulation in pantothenate kinase-associated neurodegeneration (2004), Ann. N. Y. Acad. Sci., 1012, 282-298.
[Spry 2005] Spry, C.; Chai, C.L.; Kirk, K.; Saliba, K.J. A class of pantothenic acid analogs inhibits Plasmodium falciparum pantothenate kinase and represses the proliferation of malaria parasites (2005), Antimicrob. Agents Chemother., 49, 4649-4657.
[Zhang 2006] Zhang, Y.M.; Rock, C.O.; Jackowski, S. Biochemical properties of human pantothenate kinase 2 isoforms and mutations linked to pantothenate kinase-associated neurodegeneration (2006), J. Biol. Chem., 281, 107-114.
[Kotzbauer 2005] Kotzbauer, P.T.; Truax, A.C.; Trojanowski, J.Q.; Lee, V.M. Altered neuronal mitochondrial coenzyme A synthesis in neurodegeneration with brain iron accumulation caused by abnormal processing, stability, and catalytic activity of mutant pantothenate kinase 2 (2005), J. Neurosci., 25, 689-698.
[Hartig 2006] Hartig, M.B.; Hoertnagel, K.; Garavaglia, B.; Zorzi, G.; Kmiec, T.; Klopstock, T.; Rostasy, K.; Svetel, M.; Kostic, V.S.; Schuelke, M.; Botz, E.; Weindl, A.; Novakovic, I.; Nardocci, N.; Prokisch, H.; Meitinger, T. Genotypic and phenotypic spectrum of PANK2 mutations in patients with neurodegeneration with brain iron accumulation (2006), Ann. Neurol., 59, 248-256.
[Leonardi 2007a] Leonardi, R.; Rock, C.O.; Jackowski, S.; Zhang, Y.M. Activation of human mitochondrial pantothenate kinase 2 by palmitoylcarnitine (2007), Proc. Natl. Acad. Sci. USA, 104, 1494-1499.
[Clement 2007] Clement, F.; Devos, D.; Moreau, C.; Coubes, P.; Destee, A.; Defebvre, L. Neurodegeneration with brain iron accumulation: clinical, radiographic and genetic heterogeneity and corresponding therapeutic options (2007), Acta Neurol. Belg., 107, 26-31.
[Isaac 2008] Isaac, C.; Wright, I.; Bhattacharyya, D.; Baxter, P.; Rowe, J. Pallidal stimulation for pantothenate kinase-associated neurodegeneration dystonia (2008), Arch. Dis. Child., 93, 239-240.
[Mikati 2008] Mikati, M.A.; Yehya, A.; Darwish, H.; Karam, P.; Comair, Y. Deep brain stimulation as a mode of treatment of early onset pantothenate kinase-associated neurodegeneration (2008), Eur. J. Paediatr. Neurol., 13, 61-64.
[Leonardi 2007b] Leonardi, R.; Zhang, Y.M.; Lykidis, A.; Rock, C.O.; Jackowski, S. Localization and regulation of mouse pantothenate kinase 2 (2007), FEBS Lett., 581, 4639-4644.
[Chan 2008] Chan, K.Y.; Lam, C.W.; Lee, L.P.; Tong, S.F.; Yuen, Y.P. Pantothenate kinase-associated neurodegeneration in two Chinese children: identification of a novel PANK2 gene mutation (2008), Hong Kong Med. J., 14, 70-73.
[Hong 2007] Hong, B.S.; Senisterra, G.; Rabeh, W.M.; Vedadi, M.; Leonardi, R.; Zhang, Y.M.; Rock, C.O.; Jackowski, S.; Park, H.W. Crystal structures of human pantothenate kinases. Insights into allosteric regulation and mutations linked to a neurodegeneration disorder (2007), J. Biol. Chem., 282, 27984-27993.
[Kazek 2007] Kazek, B.; Jamroz, E.; Gencik, M.; Jezela Stanek, A.; Marszal, E.; Wojaczynska-Stanek, K. A novel PANK2 gene mutation: clinical and molecular characteristics of patients short communication (2007), J. Child Neurol., 22, 1256-1259.
[Freeman 2007] Freeman, K.; Gregory, A.; Turner, A.; Blasco, P.; Hogarth, P.; Hayflick, S. Intellectual and adaptive behaviour functioning in pantothenate kinase-associated neurodegeneration (2007), J. Intellect. Disabil. Res., 51, 417-426.
[Wilfred 2007] Wilfred, B.R.; Wang, W.X.; Nelson, P.T. Energizing miRNA research: a review of the role of miRNAs in lipid metabolism, with a prediction that miR-103/107 regulates human metabolic pathways (2007), Mol. Genet. Metab., 91, 209-217.
[Lyoo 2008] Lyoo, C.H.; Prokisch, H.; Meitinger, T.; Lee, S.Y.; Kim, d.o..H.; Lee, M.S. Anticholinergic-responsive gait freezing in a patient with pantothenate kinase-associated neurodegeneration (2008), Mov. Disord., 23, 283-284.
[Schneider 2007] Schneider, S.A.; Walker, R.H.; Bhatia, K.P. The Huntingtons disease-like syndromes: what to consider in patients with a negative Huntingtons disease gene test (2007), Nat. Clin. Pract. Neurol., 3, 517-525.
[McNeill 2008] McNeill, A.; Birchall, D.; Hayflick, S.J.; Gregory, A.; Schenk, J.F.; Zimmerman, E.A.; Shang, H.; Miyajima, H.; Chinnery, P.F. T2* and FSE MRI distinguishes four subtypes of neurodegeneration with brain iron accumulation (2008), Neurology, 70, 1614-1619.
[Saleheen 2007] Saleheen, D.; Ali, T.; Aly, Z.; Khealani, B.; Frossard, P.M. Novel mutation in the PANK2 gene leads to pantothenate kinase-associated neurodegeneration in a Pakistani family (2007), Pediatr. Neurol., 37, 296-298.
[Shields 2007] Shields, D.C.; Sharma, N.; Gale, J.T.; Eskandar, E.N. Pallidal stimulation for dystonia in pantothenate kinase-associated neurodegeneration (2007), Pediatr. Neurol., 37, 442-445.
[Wong 2007] Wong, R.W.; Richa, D.C.; Hahn, P.; Green, W.R.; Dunaief, J.L. Iron toxicity as a potential factor in AMD (2007), Retina (Philadelphia, Pa. ), 27, 997-1003.
[Wu 2009] Wu, Z.; Li, C.; Lv, S.; Zhou, B. Pantothenate kinase-associated neurodegeneration: insights from a Drosophila model (2009), Hum. Mol. Genet., 18, 3659-3672.
[Doi 2009] Doi, H.; Koyano, S.; Miyatake, S.; Matsumoto, N.; Kameda, T.; Tomita, A.; Miyaji, Y.; Suzuki, Y.; Sawaishi, Y.; Kuroiwa, Y. Siblings with the adult-onset slowly progressive type of pantothenate kinase-associated neurodegeneration and a novel mutation, Ile346Ser, in PANK2: Clinical features and (99m)Tc-ECD brain perfusion SPECT findings (2009), J. Neurol. Sci., 290, 172-176.
[Leonardi 2010a] Leonardi, R.; Zhang, Y.M.; Yun, M.K.; Zhou, R.; Zeng, F.Y.; Lin, W.; Cui, J.; Chen, T.; Rock, C.O.; White, S.W.; Jackowski, S. Modulation of pantothenate kinase 3 activity by small molecules that interact with the substrate/allosteric regulatory domain (2010), Chem. Biol., 17, 892-902.
[Subramanian 2016] Subramanian, C.; Yun, M.K.; Yao, J.; Sharma, L.K.; Lee, R.E.; White, S.W.; Jackowski, S.; Rock, C.O. Allosteric regulation of mammalian pantothenate kinase (2016), J. Biol. Chem., 291, 22302-22314 .
[Yao 2019] Yao, J.; Subramanian, C.; Rock, C.O.; Jackowski, S. Human pantothenate kinase 4 is a pseudo-pantothenate kinase (2019), Protein Sci., 28, 1031-1047 .